3-(6-isobutyl-9-methoxy-1,4-dioxo-1,2,3,4,6,7,12,12a-octahydropyrazino(1',2'-1,6)pyrido(3,4-b)indol-3-yl)propionic acid tert-butyl ester
Canis lupus familiaris, Comparative Toxicogenomics Database, MeSH C541506

Interactions in context:
- [3-(6-isobutyl-9-methoxy-1,4-dioxo-1,2,3,4,6,7,12,12a-octahydropyrazino(1',2'-1,6)pyrido(3,4-b)indol-3-yl)propionic acid tert-butyl ester results in decreased activity of ABCG2 protein] which results in decreased transport of hypaconitine (PMID 23200901)
- [3-(6-isobutyl-9-methoxy-1,4-dioxo-1,2,3,4,6,7,12,12a-octahydropyrazino(1',2'-1,6)pyrido(3,4-b)indol-3-yl)propionic acid tert-butyl ester results in decreased activity of ABCG2 protein] which results in decreased transport of mesaconitine (PMID 23200901)

Effects on cell and tissue processes:
- [3-(6-isobutyl-9-methoxy-1,4-dioxo-1,2,3,4,6,7,12,12a-octahydropyrazino(1',2'-1,6)pyrido(3,4-b)indol-3-yl)propionic acid tert-butyl ester results in decreased activity of ABCG2 protein] which affects regulation of toxin transport, in Madin Darby Canine Kidney Cells (PMID 23200901)
